CXADR (CXADR cell adhesion molecule)
Homo sapiens, PhosphoSitePlus regulatory sites

Protein type: Cell adhesion; Membrane protein, integral; Receptor, misc.
UniProt: P78310

Modified sites with a known effect (2):
- T290 phosphorylation: PPKSRTStARSYIGS | function: molecular association, regulation; intracellular localization | protein binding: KIF22 (induced) | note: translocation within cell junctions in response to EGF | PMID 29382784
- S293 phosphorylation: SRTSTARsYIGSNHS | function: molecular association, regulation; intracellular localization | protein binding: KIF22 (induced) | note: translocation within cell junctions in response to EGF | PMID 29382784
